Pathway figure: LncRNAs network in malignant transformation of HCC stem cells
Paper: Uncovering the roles of long non-coding RNAs in cancer stem cells. Xiaoxing Huang, et al. J Hematol Oncol. 2017;10:62. PMC5331729, Fig. 2
Text mining of the figure suggests these Homo sapiens genes: IL6, IL18, POLL, POLI, JAK2, CTCF, HULC, PART1, PTEN, TCF7, TERC, TERT, H19, CDK2, CCND2, E2F1, HOTAIR, SETD2, PCNA, SKP2

Caption: LncRNAs network in malignant transformation of HCC stem cells. Part 1: LncRNA CUDR impacts the malignant proliferation of liver CSCs trough different pathways. LncRNA CUDR act as oncogene by CUDR-HULC/CUDR-β-catenin signaling pathway; CUDR inhibits the methylation of gene promoter LncRNA H19 by combining with Cyclin-D to form the complex CUDR-CyclinD1, which upregulates the expression of LncRNA H19 and finally upregulates the expression of TERT and C-Myc to promote self-renewal and proliferation of HCC stem cells; LncRNA CUDR facilitate the interaction between SET1A and phosphorylated RB1 (pRB1) to be a complex contributing to the high level of H3K4 trimethylation, which took part in the malignant transformation of HCC stem cells via altering the length of telomere. Part 2: LncRNA HOTAIR can inhibit histone H3K36 trimethylation by suppressing SETD2. Then, to enhance the malignant proliferation of HCC stem cells via affecting the repair of aged histone, microsatellite stability, and cell cycle-related genes. Part 3: LncRNA TCF7 alter the expression of TCF7 by recruiting complex SWI/SNF to combine with TCF7 promoter region, which could activate WNT signaling pathways and accelerate self-renewal of HCC stem cells. Part 4: LncRNA DILC can inhibit liver CSCs’ self-renewal through the IL-6/STAT3 signaling pathway
